Caption: Proposed association between the Cpx envelope stress response and the ETC. Upon activation of the Cpx response, CpxR represses the transcription of the operons encoding the NDH-I and cytochrome bo3 respiratory complexes. The Cpx response may further regulate the biogenesis of these complexes at the posttranscriptional level through increased expression of protein-folding and -degrading factors. These complexes also contribute to Cpx pathway activity. OM, outer membrane; PP, periplasm; CP, cytoplasm; Q, quinone; Cyo, cytochrome.
Paper: A Bacterial Stress Response Regulates Respiratory Protein Complexes To Control Envelope Stress Adaptation. Randi L. Guest, et al. J Bacteriol. 2017 Oct 15;199(20):e00153-17. PMC5637174, F5
Pathway figure: Proposed association between the Cpx envelope stress response and the ETC
